factor 420 biosynthesis II (mycobacteria)

Source: MetaCyc pathway diagram

Identifier: PWY-5198

Processes:
1. tyr + ARP + SAM => 2-iminoacetate + 2 H+ + 5'-deoxyadenosine + met + 5-amino-5-(4-hydroxybenzyl)-6-(D-ribitylimino)-5,6-dihydrouracil
   catalysed by: CofH; FbiC
2. SAM + 5-amino-5-(4-hydroxybenzyl)-6-(D-ribitylimino)-5,6-dihydrouracil => 5'-deoxyadenosine + H+ + met + 7,8-didemethyl-8-hydroxy-5-deazariboflavin + ammonium
   catalysed by: CofG; FbiC
3. (S)-lactate + GTP => H+ + GDP + (2S)-2-phospholactate
4. (2S)-2-phospholactate + H+ + GTP => diphosphate + (2S)-lactyl-2-diphospho-5'-guanosine
   catalysed by: CofC (needs or is activated by Mg2+)
5. (2S)-lactyl-2-diphospho-5'-guanosine + 7,8-didemethyl-8-hydroxy-5-deazariboflavin => GMP + H+ + oxidized coenzyme F420-0
   catalysed by: CofD (needs or is activated by Mg2+)
6. 5,10-methylene-tetrahydromethanopterin + H+ + an oxidized coenzyme F420 <=> 5,10-methenyltetrahydromethanopterin + a reduced coenzyme F420
   catalysed by: Mtd (needs or is activated by oxidized coenzyme F420-2) (inhibited by cibacron blue 3GA); Mtd
